PA700-20S-PA28 complex

Organism: Homo sapiens

Subunits:
Proteasome subunit alpha type-1 (PSMA1, UniProt P25786), EC 3.4.25.1. The proteasome is a multicatalytic proteinase complex which is characterized by its ability to cleave peptides with Arg, Phe, Tyr, Leu, and Glu adjacent to the leaving group at neutral or slightly basic pH. The proteasome has an ATP-dependent proteolytic activity. Mediates the lipopolysaccharide-induced signal transduction in the macrophage proteasome (By similarity). Might be involved in the anti-inflammatory response of macrophages during the interaction with C.albicans heat-inactivated cells (By similarity).
Proteasome subunit alpha type-2 (PSMA2, UniProt P25787), EC 3.4.25.1. The proteasome is a multicatalytic proteinase complex which is characterized by its ability to cleave peptides with Arg, Phe, Tyr, Leu, and Glu adjacent to the leaving group at neutral or slightly basic pH. The proteasome has an ATP-dependent proteolytic activity. PSMA2 may have a potential regulatory effect on another component(s) of the proteasome complex through tyrosine phosphorylation.
Proteasome subunit alpha type-3 (PSMA3, UniProt P25788), EC 3.4.25.1. The proteasome is a multicatalytic proteinase complex which is characterized by its ability to cleave peptides with Arg, Phe, Tyr, Leu, and Glu adjacent to the leaving group at neutral or slightly basic pH. The proteasome has an ATP-dependent proteolytic activity. Binds to the C-terminus of CDKN1A and thereby mediates its degradation. Negatively regulates the membrane trafficking of the cell-surface thromboxane A2 receptor (TBXA2R) isoform 2.
Proteasome subunit alpha type-4 (PSMA4, UniProt P25789), EC 3.4.25.1. The proteasome is a multicatalytic proteinase complex which is characterized by its ability to cleave peptides with Arg, Phe, Tyr, Leu, and Glu adjacent to the leaving group at neutral or slightly basic pH. The proteasome has an ATP-dependent proteolytic activity.
Proteasome subunit alpha type-5 (PSMA5, UniProt P28066), EC 3.4.25.1. The proteasome is a multicatalytic proteinase complex which is characterized by its ability to cleave peptides with Arg, Phe, Tyr, Leu, and Glu adjacent to the leaving group at neutral or slightly basic pH. The proteasome has an ATP-dependent proteolytic activity.
Proteasome subunit alpha type-6 (PSMA6, UniProt P60900), EC 3.4.25.1. The proteasome is a multicatalytic proteinase complex which is characterized by its ability to cleave peptides with Arg, Phe, Tyr, Leu, and Glu adjacent to the leaving group at neutral or slightly basic pH. The proteasome has an ATP-dependent proteolytic activity.
Proteasome subunit alpha type-7 (PSMA7, UniProt O14818), EC 3.4.25.1. The proteasome is a multicatalytic proteinase complex which is characterized by its ability to cleave peptides with Arg, Phe, Tyr, Leu, and Glu adjacent to the leaving group at neutral or slightly basic pH. The proteasome has an ATP-dependent proteolytic activity. Plays an important role in the regulation of cell proliferation or cell cycle control, transcriptional regulation, immune and stress response, cell differentiation, and apoptosis. Interacts with some important proteins involved in transcription factor regulation, cell cycle transition, viral replication and even tumor initiation and progression. Inhibits the transactivation function of HIF-1A under both normoxic and hypoxia-mimicking conditions. The interaction with EMAP2 increases the proteasome-mediated HIF-1A degradation under the hypoxic conditions. Plays a role in hepatitis C virus internal ribosome entry site-mediated translation. Mediates nuclear translocation of the androgen receptor (AR) and thereby enhances androgen-mediated transactivation. Promotes MAVS degradation and thereby negatively regulates MAVS-mediated innate immune response.
Proteasome subunit beta type-1 (PSMB1, UniProt P20618), EC 3.4.25.1. The proteasome is a multicatalytic proteinase complex which is characterized by its ability to cleave peptides with Arg, Phe, Tyr, Leu, and Glu adjacent to the leaving group at neutral or slightly basic pH. The proteasome has an ATP-dependent proteolytic activity.
Proteasome subunit beta type-2 (PSMB2, UniProt P49721), EC 3.4.25.1. The proteasome is a multicatalytic proteinase complex which is characterized by its ability to cleave peptides with Arg, Phe, Tyr, Leu, and Glu adjacent to the leaving group at neutral or slightly basic pH. The proteasome has an ATP-dependent proteolytic activity. This subunit has a trypsin-like activity.
Proteasome subunit beta type-3 (PSMB3, UniProt P49720), EC 3.4.25.1. The proteasome is a multicatalytic proteinase complex which is characterized by its ability to cleave peptides with Arg, Phe, Tyr, Leu, and Glu adjacent to the leaving group at neutral or slightly basic pH. The proteasome has an ATP-dependent proteolytic activity.
Proteasome subunit beta type-4 (PSMB4, UniProt P28070), EC 3.4.25.1. The proteasome is a multicatalytic proteinase complex which is characterized by its ability to cleave peptides with Arg, Phe, Tyr, Leu, and Glu adjacent to the leaving group at neutral or slightly basic pH. The proteasome has an ATP-dependent proteolytic activity. Mediates the lipopolysaccharide-induced signal macrophage proteasome (By similarity). SMAD1/OAZ1/PSMB4 complex mediates the degradation of the CREBBP/EP300 repressor SNIP1.
Proteasome subunit beta type-5 (PSMB5, UniProt P28074), EC 3.4.25.1. The proteasome is a multicatalytic proteinase complex which is characterized by its ability to cleave peptides with Arg, Phe, Tyr, Leu, and Glu adjacent to the leaving group at neutral or slightly basic pH. The proteasome has an ATP-dependent proteolytic activity. This unit is responsible of the chymotrypsin-like activity of the proteasome and is one of the principal target of the proteasome inhibitor bortezomib. May catalyze basal processing of intracellular antigens. Plays a role in the protection against oxidative damage through the Nrf2-ARE pathway (By similarity).
Proteasome subunit beta type-6 (PSMB6, UniProt P28072), EC 3.4.25.1. The proteasome is a multicatalytic proteinase complex which is characterized by its ability to cleave peptides with Arg, Phe, Tyr, Leu, and Glu adjacent to the leaving group at neutral or slightly basic pH. The proteasome has an ATP-dependent proteolytic activity. This unit is responsible of the peptidyl glutamyl-like activity. May catalyze basal processing of intracellular antigens.
Proteasome subunit beta type-7 (PSMB7, UniProt Q99436), EC 3.4.25.1. The proteasome is a multicatalytic proteinase complex which is characterized by its ability to cleave peptides with Arg, Phe, Tyr, Leu, and Glu adjacent to the leaving group at neutral or slightly basic pH. The proteasome has an ATP-dependent proteolytic activity. This unit is responsible of the trypsin-like activity.
26S protease regulatory subunit 4 (PSMC1, UniProt P62191). The 26S protease is involved in the ATP-dependent degradation of ubiquitinated proteins. The regulatory (or ATPase) complex confers ATP dependency and substrate specificity to the 26S complex.
26S protease regulatory subunit 7 (PSMC2, UniProt P35998). The 26S protease is involved in the ATP-dependent degradation of ubiquitinated proteins. The regulatory (or ATPase) complex confers ATP dependency and substrate specificity to the 26S complex. In case of HIV-1 infection, positive modulator of Tat-mediated transactivation.
26S protease regulatory subunit 6A (PSMC3, UniProt P17980). The 26S protease is involved in the ATP-dependent degradation of ubiquitinated proteins. The regulatory (or ATPase) complex confers ATP dependency and substrate specificity to the 26S complex (By similarity). In case of HIV-1 infection, suppresses Tat-mediated transactivation.
26S protease regulatory subunit 6B (PSMC4, UniProt P43686). The 26S protease is involved in the ATP-dependent degradation of ubiquitinated proteins. The regulatory (or ATPase) complex confers ATP dependency and substrate specificity to the 26S complex.
26S protease regulatory subunit 8 (PSMC5, UniProt P62195). The 26S protease is involved in the ATP-dependent degradation of ubiquitinated proteins. The regulatory (or ATPase) complex confers ATP dependency and substrate specificity to the 26S complex.
26S protease regulatory subunit 10B (PSMC6, UniProt P62333). The 26S protease is involved in the ATP-dependent degradation of ubiquitinated proteins. The regulatory (or ATPase) complex confers ATP dependency and substrate specificity to the 26S complex.
26S proteasome non-ATPase regulatory subunit 1 (PSMD1, UniProt Q99460). Acts as a regulatory subunit of the 26 proteasome which is involved in the ATP-dependent degradation of ubiquitinated proteins.
26S proteasome non-ATPase regulatory subunit 10 (PSMD10, UniProt O75832). Acts as a chaperone during the assembly of the 26S proteasome, specifically of the PA700/19S regulatory complex (RC). In the initial step of the base subcomplex assembly is part of an intermediate PSMD10:PSMC4:PSMC5:PAAF1 module which probably assembles with a PSMD5:PSMC2:PSMC1:PSMD2 module. Independently of the proteasome, regulates EGF-induced AKT activation through inhibition of the RHOA/ROCK/PTEN pahway, leading to prolonged AKT activation. Plays an important role in RAS-induced tumorigenesis.
26S proteasome non-ATPase regulatory subunit 11 (PSMD11, UniProt O00231). Component of the lid subcomplex of the 26S proteasome, a multiprotein complex involved in the ATP-dependent degradation of ubiquitinated proteins. In the complex, PSMD11 is required for proteasome assembly. Plays a key role in increased proteasome activity in embryonic stem cells (ESCs): its high expression in ESCs promotes enhanced assembly of the 26S proteasome, followed by higher proteasome activity.
26S proteasome non-ATPase regulatory subunit 12 (PSMD12, UniProt O00232). Acts as a regulatory subunit of the 26S proteasome which is involved in the ATP-dependent degradation of ubiquitinated proteins.
26S proteasome non-ATPase regulatory subunit 13 (PSMD13, UniProt Q9UNM6). Acts as a regulatory subunit of the 26S proteasome which is involved in the ATP-dependent degradation of ubiquitinated proteins.
26S proteasome non-ATPase regulatory subunit 14 (PSMD14, UniProt O00487), EC 3.4.19.-. Metalloprotease component of the 26S proteasome that specifically cleaves 'Lys-63'-linked polyubiquitin chains. The 26S proteasome is involved in the ATP-dependent degradation of ubiquitinated proteins. Plays a role in response to double-strand breaks (DSBs): acts as a regulator of non-homologous end joining (NHEJ) by cleaving 'Lys-63'-linked polyubiquitin, thereby promoting retention of JMJD2A/KDM4A on chromatin and restricting TP53BP1 accumulation. Also involved in homologous recombination repair by promoting RAD51 loading.
26S proteasome non-ATPase regulatory subunit 2 (PSMD2, UniProt Q13200). Acts as a regulatory subunit of the 26 proteasome which is involved in the ATP-dependent degradation of ubiquitinated proteins.
26S proteasome non-ATPase regulatory subunit 3 (PSMD3, UniProt O43242). Acts as a regulatory subunit of the 26 proteasome which is involved in the ATP-dependent degradation of ubiquitinated proteins.
26S proteasome non-ATPase regulatory subunit 4 (PSMD4, UniProt P55036). Binds and presumably selects ubiquitin-conjugates for destruction. Displays selectivity for longer polyubiquitin chains. Modulates intestinal fluid secretion.
26S proteasome non-ATPase regulatory subunit 5 (PSMD5, UniProt Q16401). Acts as a chaperone during the assembly of the 26S proteasome, specifically of the base subcomplex of the PA700/19S regulatory complex (RC). In the initial step of the base subcomplex assembly is part of an intermediate PSMD5:PSMC2:PSMC1:PSMD2 module which probably assembles with a PSMD10:PSMC4:PSMC5:PAAF1 module followed by dissociation of PSMD5.
26S proteasome non-ATPase regulatory subunit 6 (PSMD6, UniProt Q15008). Acts as a regulatory subunit of the 26S proteasome which is involved in the ATP-dependent degradation of ubiquitinated proteins.
26S proteasome non-ATPase regulatory subunit 7 (PSMD7, UniProt P51665). Acts as a regulatory subunit of the 26S proteasome which is involved in the ATP-dependent degradation of ubiquitinated proteins.
26S proteasome non-ATPase regulatory subunit 8 (PSMD8, UniProt P48556). Acts as a regulatory subunit of the 26S proteasome which is involved in the ATP-dependent degradation of ubiquitinated proteins. Necessary for activation of the CDC28 kinase.
26S proteasome non-ATPase regulatory subunit 9 (PSMD9, UniProt O00233). Acts as a chaperone during the assembly of the 26S proteasome, specifically of the base subcomplex of the PA700/19S regulatory complex (RC). During the base subcomplex assembly is part of an intermediate PSMD9:PSMC6:PSMC3 module, also known as modulator trimer complex; PSMD9 is released during the further base assembly process.
Proteasome activator complex subunit 1 (PSME1, UniProt Q06323). Implicated in immunoproteasome assembly and required for efficient antigen processing. The PA28 activator complex enhances the generation of class I binding peptides by altering the cleavage pattern of the proteasome.
Proteasome activator complex subunit 2 (PSME2, UniProt Q9UL46). Implicated in immunoproteasome assembly and required for efficient antigen processing. The PA28 activator complex enhances the generation of class I binding peptides by altering the cleavage pattern of the proteasome.